EC 1.1.1.144: perillyl-alcohol dehydrogenase

Reaction catalysed:
- perillyl alcohol + NAD(+) = perillyl aldehyde + NADH + H(+)
Comments:
- Oxidizes a number of primary alcohols with the alcohol group allylic to an endocyclic double bond and a 6-membered ring, either aromatic or hydroaromatic.
Class: Oxidoreductases (EC 1.-.-.-) > Acting on the CH-OH group of donors (EC 1.1.-.-) > With NAD(+) or NADP(+) as acceptor (EC 1.1.1.-)
Rhea reactions: perillyl alcohol + NAD(+) = perillyl aldehyde + NADH + H(+) (RHEA:10664)
Cofactors recorded on its proteins: Zn(2+) (2)
Pathways recorded on its proteins:
- Isoprenoid biosynthesis (1)
- Terpene metabolism; monoterpene degradation (1)

Swiss-Prot proteins (3 in 3 organisms):
- Castellaniella defragrans (strain DSM 12143 / CCUG 39792 / 65Phen) (Alcaligenes defragrans): geoA (H1ZV38)
- Geobacillus stearothermophilus (Bacillus stearothermophilus): O85057
- Tanacetum cinerariifolium (Dalmatian daisy) (Chrysanthemum cinerariifolium): ADH2 (A0A2I7G3B3)
